Reaction: Poly[(1->4)-beta-D-glucuronosyl-(1->4)-N-acetyl-alpha-D-glucosaminyl] + H2O = Heparosan D-glucuronate + H(+) + acetate
Mass and charge balanced.
Compounds:
- Poly[(1->4)-beta-D-glucuronosyl-(1->4)-N-acetyl-alpha-D-glucosaminyl] (MNXM1562536; keggC:C22550), C14H21NO12*2, charge 0, SMILES [*]O[C@H]1O[C@H](CO)[C@@H](O[C@@H]2O[C@H](C(=O)O)[C@@H](O[*])[C@H](O)[C@H]2O)[C@H](O)[C@H]1NC(C)=O
- H2O (WATER; mnx:WATER), H2O, charge 0, SMILES [H]O[H]
- Heparosan D-glucuronate (MNXM1562537; keggC:C22551), C12H19NO11*2, charge 0, SMILES [*]O[C@H]1O[C@H](CO)[C@@H](O[C@@H]2O[C@H](C(=O)O)[C@@H](O[*])[C@H](O)[C@H]2O)[C@H](O)[C@H]1N
- H(+) (MNXM1; mnx:PROTON), H, charge 1, SMILES [H+]
- acetate (MNXM26; chebi:30089), C2H3O2, charge -1, SMILES CC(=O)[O-]

The same reaction in each source database:
- KEGG: Poly[(1->4)-beta-D-glucuronosyl-(1->4)-N-acetyl-alpha-D-glucosaminyl] + H2O <=> Heparosan D-glucuronate + Acetate

Names: poly[(1->4)-beta-D-glucuronosyl-(1->4)-N-acetyl-alpha-D-glucosaminyl] amidohydrolase
EC numbers: 3.5.1.-
Source identifiers: KEGG R13046
MetaNetX MNXR199139
